Pathway: lipopolysaccharide biosynthesis
Organism: Campylobacter jejuni subsp. jejuni serotype O:23/36 (strain 81-176)

Class: Bacterial outer membrane biogenesis

Member: 2-dehydro-3-deoxyphosphooctonate aldolase, gene kdsA (CJJ81176_0407), UniProt A1VYA4, EC 2.5.1.55
  D-arabinose 5-phosphate + phosphoenolpyruvate + H2O = 3-deoxy-alpha-D-manno-2-octulosonate-8-phosphate + phosphate [RHEA:14053]
  Location: Cytoplasm
  Evidence for the pathway: by sequence model
